Pdcd6: innate immunity interactions
Curated in InnateDB. Organism: Mus musculus.

Complex of 291 interactors (physical association; G3bp1 rna, Mug1 rna, Sepsecs rna, Kif24 rna, Rtn3 rna, Tmem210 rna, Bpifb5 rna, Bcas1 rna, Mamld1 rna, 4933411K16Rik rna, Mfge8 rna, Tead3 rna, Cope rna, P4htm rna, Dnttip1 rna, Rab11fip2 rna, Dnajc10 rna, Src rna, Fbxo28 rna, Fstl4 rna, Mrpl15 rna, Zc3h10 rna, Mob3b rna, Mt4 rna, Bdkrb1 rna, Hmox1 rna, 6030452D12Rik rna, Ubr3 rna, Ikbke rna, Ctnna1 rna, Dcaf7 rna, Kndc1 rna, Camk1g rna, Dcaf5 rna, Hira rna, Ranbp2 rna, Kpnb1 rna, Mink1 rna, BC025446 rna, 1700019G17Rik rna, Ddx17 rna, Taar9 rna, Pgf rna, Mapk8ip2 rna, Rps2 rna, Slc25a4 rna, Chid1 rna, Slc25a1 rna, Pycrl rna, Tmprss3 rna, Gm6460 rna, Draxin rna, Tnxb rna, Fus rna, Rangap1 rna, Stk17b rna, Gtpbp6 rna, Fgfr4 rna, Miox rna, 2310061C15Rik rna, Tnrc6c rna, Nlrc5 rna, Epn1 rna, Dlst rna, Neu1 rna, Asb13 rna, Rere rna, Luc7l2 rna, Srsf1 rna, Ccnc rna, Ebf4 rna, Chd4 rna, Mknk2 rna, Hadh rna, Scarf2 rna, 2310036O22Rik rna, Acsf2 rna, Cxcr4 rna, Ddi2 rna, Mtch2 rna, Zfp692 rna, Ifngr2 rna, March6 rna, Rundc3a rna, Snhg3 rna, Kpna2 rna, Sox15 rna, BC005537 rna, Hdac10 rna, Pcsk7 rna, Npm3 rna, Pfkl rna, Gabarap rna, Serpina10 rna, Ddx51 rna, Sdk2 rna, Csnk1g2 rna, Pi4ka rna, Rnf115 rna, Sumo3 rna, Gnpat rna, Masp2 rna, Tbrg4 rna, Vamp2 rna, Sdf2l1 rna, Alg9 rna, Cth rna, Parvg rna, Tssk5 rna, Sh3rf1 rna, Zranb2 rna, Sec24c rna, Recql5 rna, Psmd6 rna, Parl rna, Rsl24d1 rna, Rnf5 rna, Mdn1 rna, Rab4b rna, Rexo1 rna, Thumpd3 rna, Atp13a2 rna, Pou2af1 rna, Timm23 rna, Chd3 rna, Tmbim6 rna, Ifrd2 rna, Srsf5 rna, Gnas rna, Smg5 rna, Hnrnpab rna, Mal rna, Pex19 rna, Srpr rna, Rnf4 rna, Olfr1163 rna, Traf2 rna, Bap1 rna, Aspa rna, Shisa5 rna, Acaca rna, Ddx50 rna, Olfr684 rna, Rbx1 rna, Coq6 rna, Dtnb rna, Eif4g1 rna, Morc2a rna, Opn5 rna, Anapc2 rna, Lrrc33 rna, Rabggtb rna, Pdia6 rna, Tcf3 rna, Glt8d1 rna, Wdr61 rna, Inhbb rna, Adnp2 rna, Ilf3 rna, Ubp1 rna, Ranbp3 rna, R3hdm1 rna, Mcm7 rna, Xrn2 rna, Hiat1 rna, Mcm4 rna, Pa2g4 rna, P2rx4 rna, Dand5 rna, Slc29a1 rna, Elovl1 rna, Ccna2 rna, Rbm38 rna, Dtymk rna, Appbp2 rna, ORF61 rna, Mef2d rna, Mkrn1 rna, Tkt rna, Ddx49 rna, Dgkz rna, Amy1 rna, Nat10 rna, Ankzf1 rna, Cabin1 rna, Ptp4a2 rna, Lactb2 rna, Pml rna, Imp3 rna, Polr2d rna, Bst2 rna, Emd rna, 2010204K13Rik rna, D4Wsu53e rna, Lrrc71 rna, Rcl1 rna, Arhgap23 rna, Ahcy rna, Bhlhe40 rna, Cyb5r1 rna, Bag3 rna, Ivns1abp rna, Lphn1 rna, Ak2 rna, Spcs3 rna, Tug1 rna, Nedd8 rna, B4galt1 rna, Pitpnm2 rna, 2410001C21Rik rna, Actc1 rna, Rasal1 rna, Rnf123 rna, TDPOZ1 rna, 1300001I01Rik rna, Xrcc6bp1 rna, Rer1 rna, Cyb5b rna, Pcnp rna, Stmn1 rna, Nup62 rna, Gna11 rna, Ncapd2 rna, Dpp7 rna, Vipas39 rna, Arfgap1 rna, Cd72 rna, Mll2 rna, Klhdc2 rna, Mll3 rna, Rmnd1 rna, 2810008D09Rik rna, Wdr77 rna, Slc35c2 rna, Tlk2 rna, Pdcd6 rna, Irf3 rna, Rgl2 rna, Rrnad1 rna, Clk1 rna, BC005624 rna, Zcchc17 rna, Fermt3 rna, Dync1li1 rna, Ing4 rna, Ace rna, Mettl22 rna, Tef rna, Dnaja3 rna, Pafah1b3 rna, Pdcd11 rna, Atp2a1 rna, Sall1 rna, Ctsa rna, Atg4d rna, Rbm6 rna, Slc25a12 rna, Psmb7 rna, Dctn2 rna, Ino80 rna, Chtop rna, Fbxl3 rna, Bmi1 rna, Csnk1d rna, Arl1 rna, Clcn4-2 rna, Tuba3a rna, Oxct1 rna, Trim25 rna, Tbc1d23 rna, Pnp rna, Mbtd1 rna, Trim11 rna, Akt3 rna, Kif1c rna, Prpsap1 rna, Smap2 rna, Larp1 rna, Olfr456 rna, Supt4h1 rna, Spata2 rna, Uhrf1bp1l rna, Sae1 rna). rna immunoprecipitation, B cell, spleen, PMID 23553835